Relations of Homo sapiens PTHLH in PhosphoSitePlus, through Pathway Commons

PTHLH has its phosphorylation controlled by CDK2 [PMID 10373465, 12504010].